MNXR136688: R08156

Reaction: juvenile hormone III carboxylate = (2E,6E)-farnesoate
Not balanced or not checked.
Compounds:
- juvenile hormone III carboxylate (MNXM3627; chebi:83274), C15H23O3, charge -1, SMILES C/C(=C\C(=O)[O-])CC/C=C(\C)CC[C@H]1OC1(C)C
- (2E,6E)-farnesoate (MNXM735429; chebi:83276), C15H23O2, charge -1, SMILES CC(C)=CCC/C(C)=C/CC/C(C)=C/C(=O)[O-]

The same reaction in each source database:
- ModelSEED rxn11542 (R08156): Farnesoic acid = Juvenile hormone III acid
